RHEA:42216: 1-(9Z-octadecenoyl)-sn-glycero-3-phospho-(1D-myo-inositol) + (5Z,8Z,11Z,14Z)-eicosatetraenoyl-CoA = 1-(9Z-octadecenoyl)-2-(5Z,8Z,11Z,14Z-eicosatetraenoyl)-sn-glycero-3-phospho-1D-myo-inositol + CoA

Left side:
- 1-(9Z-octadecenoyl)-sn-glycero-3-phospho-(1D-myo-inositol) [1-oleoyl-sn-glycero-3-phospho-D-myo-inositol(1−)]: CHEBI:78762; formula C27H50O12P, charge -1; SMILES CCCCCCCC/C=C\CCCCCCCC(=O)OC[C@@H](O)COP(=O)([O-])O[C@@H]1[C@H](O)[C@H](O)[C@@H](O)[C@H](O)[C@H]1O
- (5Z,8Z,11Z,14Z)-eicosatetraenoyl-CoA [arachidonoyl-CoA(4−)]: CHEBI:57368; formula C41H62N7O17P3S, charge -4; SMILES CCCCC/C=C\C/C=C\C/C=C\C/C=C\CCCC(=O)SCCNC(=O)CCNC(=O)[C@H](O)C(C)(C)COP(=O)([O-])OP(=O)([O-])OC[C@H]1O[C@@H](n2cnc3c(N)ncnc32)[C@H](O)[C@@H]1OP(=O)([O-])[O-]
Right side:
- 1-(9Z-octadecenoyl)-2-(5Z,8Z,11Z,14Z-eicosatetraenoyl)-sn-glycero-3-phospho-1D-myo-inositol [1-oleoyl-2-arachidonoyl-sn-glycero-3-phospho-1D-myo-inositol(1−)]: CHEBI:78765; formula C47H80O13P, charge -1; SMILES CCCCC/C=C\C/C=C\C/C=C\C/C=C\CCCC(=O)O[C@H](COC(=O)CCCCCCC/C=C\CCCCCCCC)COP(=O)([O-])O[C@@H]1[C@H](O)[C@H](O)[C@@H](O)[C@H](O)[C@H]1O
- CoA [coenzyme A(4−)]: CHEBI:57287; formula C21H32N7O16P3S, charge -4; SMILES CC(C)(COP(=O)([O-])OP(=O)([O-])OC[C@H]1O[C@@H](n2cnc3c(N)ncnc32)[C@H](O)[C@@H]1OP(=O)([O-])[O-])[C@@H](O)C(=O)NCCC(=O)NCCS
Reaction SMILES (left to right): CCCCCCCC/C=C\CCCCCCCC(=O)OC[C@@H](O)COP(=O)([O-])O[C@@H]1[C@H](O)[C@H](O)[C@@H](O)[C@H](O)[C@H]1O.CCCCC/C=C\C/C=C\C/C=C\C/C=C\CCCC(=O)SCCNC(=O)CCNC(=O)[C@H](O)C(C)(C)COP(=O)([O-])OP(=O)([O-])OC[C@H]1O[C@@H](N2C=NC3=C2N=CN=C3N)[C@H](O)[C@@H]1OP(=O)([O-])[O-]>>CCCCC/C=C\C/C=C\C/C=C\C/C=C\CCCC(=O)O[C@H](COC(=O)CCCCCCC/C=C\CCCCCCCC)COP(=O)([O-])O[C@@H]1[C@H](O)[C@H](O)[C@@H](O)[C@H](O)[C@H]1O.CC(C)(COP(=O)([O-])OP(=O)([O-])OC[C@H]1O[C@@H](N2C=NC3=C2N=CN=C3N)[C@H](O)[C@@H]1OP(=O)([O-])[O-])[C@@H](O)C(=O)NCCC(=O)NCCS
Status: approved, chemically balanced.
Specific form of: a 1-acyl-sn-glycero-3-phospho-(1D-myo-inositol) + (5Z,8Z,11Z,14Z)-eicosatetraenoyl-CoA = a 1-acyl-2-(5Z,8Z,11Z,14Z-eicosatetraenoyl)-sn-glycero-3-phospho-(1D-myo-inositol) + CoA (RHEA:37015)

Enzymes curated in Swiss-Prot (5 proteins, 3 organisms):
- Homo sapiens (Human): AGPAT3, 1-acyl-sn-glycerol-3-phosphate acyltransferase gamma (Q9NRZ7; physiological direction left-to-right; experimental; PMID:21173190); AGPAT5, 1-acyl-sn-glycerol-3-phosphate acyltransferase epsilon (Q9NUQ2; physiological direction left-to-right; experimental; PMID:21173190)
- Mus musculus (Mouse): Agpat5, 1-acyl-sn-glycerol-3-phosphate acyltransferase epsilon (Q9D1E8; physiological direction left-to-right; by similarity); Agpat3, 1-acyl-sn-glycerol-3-phosphate acyltransferase gamma (Q9D517; physiological direction left-to-right; by similarity)
- Pongo abelii (Sumatran orangutan) (Pongo pygmaeus abelii): AGPAT3, 1-acyl-sn-glycerol-3-phosphate acyltransferase gamma (Q5RA57; physiological direction left-to-right; by similarity)

Literature: PMID:21173190
